Regulated entity: ING4
Type: protein
Organism: Homo sapiens
Identifier: Q9UNL4
Protein name: Inhibitor of growth protein 4

Curated causal relations that act on it:
- RUNX3 (Runt-related transcription factor 3) increases the expression of ING4 by transcriptional regulation (indirect).
  Evidence (PMID 17956589; Homo sapiens, MKN-1 cell): Comprehensive analysis using a cDNA microarray showed that RUNX3 upregulated 17 apoptosis-related genes (including FADD, TRAF6, caspase-2, ING1, ING4, Calpain 10, and DNase1) and downregulated 135 apoptosis-related genes (including FLIP, PEA15, TXN2, HSPD1, IKK, and TIAL1) in MKN-1 cells.